Calcium (part 1 of 4)
Mus musculus, Comparative Toxicogenomics Database, MeSH D002118

Calcium results in increased activity of protein:
- Aco2 (PMID 12548706)
- Best1 (PMID 19828819)
- Kcne1 (PMID 1655403)
- Trpm4 (PMID 17188667)

Calcium results in increased expression of mRNA:
- Slc23a2, Spp1 (PMID 12788230)
- Krt1 (PMID 12069687)

Calcium affects the activity of protein:
- Myo5a (PMID 10660602)
- Trpa1 (PMID 15843607)

Calcium results in decreased activity of protein:
- Pgp (PMID 24338473)

Calcium deficiency results in decreased expression of mRNA:
- Slc23a2 (PMID 12788230)

Calcium results in increased expression of protein:
- Slc23a2 (PMID 12788230)

Calcium deficiency results in increased expression of mRNA:
- Trpv6 (PMID 18648087)

Interactions in context:
- [Calcium results in increased activity of ACO2 protein] which results in increased reduction of thiazolyl blue (PMID 12548706)
- [Nicardipine results in decreased uptake of Calcium] which results in decreased activity of ACO2 protein (PMID 12548706)
- ADCY5 protein results in increased susceptibility to Calcium (PMID 12869393)
- Calcium deficiency inhibits the reaction [AGT protein results in increased phosphorylation of MAPK1 protein] (PMID 10660688)
- Calcium deficiency inhibits the reaction [AGT protein results in increased phosphorylation of MAPK3 protein] (PMID 10660688)
- ALDH2 protein inhibits the reaction [Ethanol affects the abundance of Calcium] (PMID 17590987)
- APOE protein affects the abundance of Calcium (PMID 17899169)
- 2,4-Dinitrophenol affects the reaction [APP protein affects the abundance of Calcium] (PMID 18949129)
- 3-nitrophenol affects the reaction [APP protein affects the abundance of Calcium] (PMID 18949129)
- 4-anisidine affects the reaction [APP protein affects the abundance of Calcium] (PMID 18949129)
- APP protein affects the abundance of Calcium (PMID 18949129)
- ARRB2 protein affects the abundance of and affects the localization of Calcium (PMID 16210646)
- [Phenols results in decreased activity of ATP2A1 protein] which results in decreased transport of Calcium (PMID 18773882)
- ATP2A2 protein affects the abundance of Calcium (PMID 19328205)
- ATP2A2 protein alternative form affects the export of Calcium (PMID 11679415)
- ATP2A2 protein alternative form affects the uptake of Calcium (PMID 11679415)
- Calcium promotes the reaction [Clioquinol results in decreased expression of ATP2A2 mRNA] (PMID 33511738)
- Calcium promotes the reaction [Clioquinol results in decreased expression of ATP2A2 protein] (PMID 33511738)
- PPP3R1 gene mutant form inhibits the reaction [ATP2A2 protein affects the transport of Calcium] (PMID 19700627)
- BDKRB2 protein affects the reaction [pyranoprofen inhibits the reaction [KNG1 protein affects the transport of and affects the localization of Calcium]] (PMID 16473424)
- [Cadmium results in decreased transport of Calcium] inhibits the reaction [Oxygen deficiency results in increased secretion of BDNF protein] (PMID 16553631)
- Calcium affects the reaction [Oxygen deficiency results in increased secretion of BDNF protein] (PMID 16553631)
- [PAR-1-activating peptide results in increased abundance of Calcium] which results in increased activity of BEST1 protein (PMID 19828819)
- BTK protein affects the transport of Calcium (PMID 12848851)
- [C5 protein results in increased activity of and results in increased localization of SPHK1 protein] which results in increased abundance of Calcium (PMID 19346296)
- Resveratrol inhibits the reaction [[C5 protein results in increased activity of and results in increased localization of SPHK1 protein] which results in increased abundance of Calcium] (PMID 19346296)
- CACNA1D protein affects the transport of Calcium (PMID 15357422)
- CACNA2D2 gene mutant form inhibits the reaction [CACNA1D protein results in increased import of Calcium] (PMID 27798183)
- CACNA1F protein results in increased transport of Calcium (PMID 14744918)
- CACNA1G protein results in increased transport of Calcium (PMID 10734232)
- CACNG2 protein affects the reaction [CACNA1G protein results in increased transport of Calcium] (PMID 10734232)
- CACNG4 protein affects the reaction [CACNA1G protein results in increased transport of Calcium] (PMID 10734232)
- CACNG5 protein affects the reaction [CACNA1G protein results in increased transport of Calcium] (PMID 10734232)
- Amiloride inhibits the reaction [CACNA1H protein results in increased transport of Calcium] (PMID 11897840)
- CACNA1H protein results in increased transport of Calcium (PMID 11897840)
- Nickel inhibits the reaction [CACNA1H protein results in increased transport of Calcium] (PMID 11897840)
- CACNA2D1 protein affects the reaction [Potassium Chloride results in increased transport of Calcium] (PMID 17881535)
- [Gabapentin results in decreased activity of CACNA2D1 protein] inhibits the reaction [Potassium Chloride results in increased transport of Calcium] (PMID 17442347)
- CACNA2D2 protein affects the transport of Calcium (PMID 14660671)
- rimabotulinumtoxinB inhibits the reaction [[Capsaicin co-treated with Calcium] results in increased secretion of CALCA protein] (PMID 17666428)
- rimabotulinumtoxinB inhibits the reaction [[Potassium co-treated with Calcium] results in increased secretion of CALCA protein] (PMID 17666428)
- CALR protein affects the susceptibility to Calcium (PMID 7961812)
- CALR protein promotes the reaction [KNG1 protein modified form results in increased abundance of Calcium] (PMID 7961812)
- CAV1 protein affects the transport of Calcium (PMID 16428350)
- CD38 gene mutant form inhibits the reaction [FASL protein affects the localization of Calcium] (PMID 20200208)
- CD38 protein inhibits the reaction [CD38 gene mutant form inhibits the reaction [FASL protein affects the localization of Calcium]] (PMID 20200208, 20200208)
- Calcium promotes the reaction [PAFAH1B1 protein binds to IQGAP1 protein binds to CDC42 protein] (PMID 16369480)
- CFD protein affects the reaction [[cobra venom factor co-treated with Magnesium co-treated with Calcium] results in increased cleavage of CFB protein] (PMID 11724962)
- 1-(6-((3-methoxyestra-1,3,5(10)-trien-17-yl)amino)hexyl)-1H-pyrrole-2,5-dione inhibits the reaction [[Carbachol results in increased activity of CHRM1 protein] which results in increased abundance of Calcium] (PMID 18316702)
- 1-oleoyl-2-acetylglycerol promotes the reaction [[Carbachol results in increased activity of CHRM1 protein] which results in increased abundance of Calcium] (PMID 18316702)
- 2-aminoethoxydiphenyl borate inhibits the reaction [[Carbachol results in increased activity of CHRM1 protein] which results in increased abundance of Calcium] (PMID 18316702)
- Atropine inhibits the reaction [[Carbachol results in increased activity of CHRM1 protein] which results in increased abundance of Calcium] (PMID 18316702)
- [Carbachol results in increased activity of CHRM1 protein] which results in increased abundance of Calcium (PMID 18316702)
- Flufenamic Acid inhibits the reaction [[Carbachol results in increased activity of CHRM1 protein] which results in increased abundance of Calcium] (PMID 18316702)
- Gadolinium inhibits the reaction [[Carbachol results in increased activity of CHRM1 protein] which results in increased abundance of Calcium] (PMID 18316702)
- Lanthanum inhibits the reaction [[Carbachol results in increased activity of CHRM1 protein] which results in increased abundance of Calcium] (PMID 18316702)
- Pirenzepine inhibits the reaction [[Carbachol results in increased activity of CHRM1 protein] which results in increased abundance of Calcium] (PMID 18316702)
- Thapsigargin inhibits the reaction [[Carbachol results in increased activity of CHRM1 protein] which results in increased abundance of Calcium] (PMID 18316702)
- CLN8 protein affects the reaction [[Ionomycin co-treated with Calcium] results in increased transport of D-Aspartic Acid] (PMID 22302580)
- CLN8 protein affects the reaction [[Potassium Chloride co-treated with Calcium] results in increased transport of D-Aspartic Acid] (PMID 22302580)
- COL18A1 protein affects the abundance of Calcium (PMID 15296943)
- COL1A2 protein affects the abundance of Calcium (PMID 10913914)
- Excitatory Amino Acid Agonists inhibits the reaction [CXCR2 protein affects the localization of Calcium] (PMID 15914698)
- Calcium deficiency inhibits the reaction [Tetrachlorodibenzodioxin results in increased expression of CYP1B1 mRNA] (PMID 19782052)
- [Leukotriene D4 binds to and results in increased activity of CYSLTR1 protein] which results in increased abundance of Calcium (PMID 11705452, 15792791)
- DMD gene mutant form results in increased abundance of Calcium (PMID 24349043)
- Nifedipine inhibits the reaction [DMD gene mutant form results in increased abundance of Calcium] (PMID 24349043)
- EDN1 protein affects the localization of and affects the abundance of Calcium (PMID 11425647)
- EDN1 protein results in increased uptake of Calcium (PMID 11425647)
- EDN2 protein affects the localization of and affects the abundance of Calcium (PMID 11425647)
- EDN2 protein results in increased uptake of Calcium (PMID 11425647)
- EDN3 protein affects the localization of and affects the abundance of Calcium (PMID 11425647)
- EDN3 protein results in increased uptake of Calcium (PMID 11425647)
- EGF protein results in increased transport of Calcium (PMID 24990931)
- [IGF2 protein co-treated with EGF protein] results in increased import of Calcium (PMID 2442157)
- [Peptides results in increased activity of F2R protein] which results in increased abundance of Calcium (PMID 15086339)
- F2RL3 protein affects the localization of and affects the transport of Calcium (PMID 17707436)
- bafilomycin A1 inhibits the reaction [FASL protein affects the localization of Calcium] (PMID 20200208)
- FASL protein affects the localization of Calcium (PMID 20200208)
- Ryanodine inhibits the reaction [FASL protein affects the localization of Calcium] (PMID 20200208)
- FKBP1B gene mutant form inhibits the reaction [Acetylcholine affects the localization of and affects the abundance of Calcium] (PMID 17261647)
- Ryanodine inhibits the reaction [FKBP1B gene mutant form inhibits the reaction [Acetylcholine affects the localization of and affects the abundance of Calcium]] (PMID 17261647)
- GIPC3 protein affects the uptake of Calcium (PMID 27462107)
- [[6alpha-ethyl-23(S)-methylcholic acid binds to and results in increased activity of GPBAR1 protein] which results in increased activity of GNAS protein] which results in increased abundance of Calcium (PMID 23022524)
- [[Oleanolic Acid binds to and results in increased activity of GPBAR1 protein] which results in increased activity of GNAS protein] which results in increased abundance of Calcium (PMID 23022524)
- [Nicotinic Acids results in increased activity of HCAR2 protein] which results in increased abundance of Calcium (PMID 17008386)
- HPCA protein results in decreased susceptibility to Calcium (PMID 12445469)
- [4-(1H-imidazol-4-ylmethyl)piperidine binds to and results in increased activity of HRH3 protein] which results in increased transport of Calcium (PMID 12706455)
- clobenpropit inhibits the reaction [[Methylhistamines binds to and results in increased activity of HRH3 protein] which results in increased transport of Calcium] (PMID 12706455)
- [Histamine binds to and results in increased activity of HRH3 protein] which results in increased transport of Calcium (PMID 12706455)
- [imetit binds to and results in increased activity of HRH3 protein] which results in increased transport of Calcium (PMID 12706455)
- [Methylhistamines binds to and results in increased activity of HRH3 protein] which results in increased transport of Calcium (PMID 12706455)
- Calcium promotes the reaction [Adenosine Diphosphate promotes the reaction [ITGB1BP2 protein binds to HSP90AA1 protein]] (PMID 23184943)
- Calcium promotes the reaction [Adenosine Triphosphate promotes the reaction [ITGB1BP2 protein binds to HSP90AA1 protein]] (PMID 23184943)
- Calcium promotes the reaction [[Fluoxetine results in increased activity of HTR2B protein] which results in increased phosphorylation of MAPK1 protein] (PMID 18758753)
- Calcium promotes the reaction [[Fluoxetine results in increased activity of HTR2B protein] which results in increased phosphorylation of MAPK3 protein] (PMID 18758753)
- KL protein inhibits the reaction [[IFNG protein co-treated with TNF protein co-treated with IL1B protein] inhibits the reaction [TRPV5 protein results in increased uptake of Calcium]] (PMID 23747339)
- Gadolinium inhibits the reaction [IFT88 protein mutant form results in increased uptake of Calcium] (PMID 16396941)
- IFT88 protein affects the reaction [PKD2 protein results in increased uptake of Calcium] (PMID 16396941)
- IFT88 protein mutant form results in increased uptake of Calcium (PMID 16396941)
- Cobalt inhibits the reaction [IGF1 protein results in increased import of Calcium] (PMID 1550224, 2460452, 2539779)
- IGF1 protein results in increased import of Calcium (PMID 1550224, 2460452, 2539779)
- tetramethrin inhibits the reaction [IGF1 protein results in increased import of Calcium] (PMID 1550224, 2460452, 2539779)
- Cobalt inhibits the reaction [IGF2 protein results in increased import of Calcium] (PMID 2442157, 2539779)
- IGF2 protein results in increased import of Calcium (PMID 2442157, 2460452, 2539779)
- Lanthanum inhibits the reaction [IGF2 protein results in increased import of Calcium] (PMID 2442157)
- Pertussis Toxin inhibits the reaction [IGF2 protein results in increased import of Calcium] (PMID 2442157)
- tetramethrin inhibits the reaction [IGF2 protein results in increased import of Calcium] (PMID 2442157, 2539779)
- Flurbiprofen inhibits the reaction [IL11 protein results in increased abundance of Calcium] (PMID 12110441)
- IL11 protein results in increased abundance of Calcium (PMID 12110441)
- IL13 protein inhibits the reaction [IL11 protein results in increased abundance of Calcium] (PMID 12110441)
- IL4 protein inhibits the reaction [IL11 protein results in increased abundance of Calcium] (PMID 12110441)
- IL6ST protein promotes the reaction [IL11 protein results in increased abundance of Calcium] (PMID 12110441)
- Indomethacin inhibits the reaction [IL11 protein results in increased abundance of Calcium] (PMID 12110441)
- TNFRSF11B protein inhibits the reaction [IL11 protein results in increased abundance of Calcium] (PMID 12110441)
- ITGA2 protein promotes the reaction [[Dinoprostone co-treated with Serotonin] results in increased import of Calcium] (PMID 18234883)
- TRPV4 protein promotes the reaction [ITGA2 protein promotes the reaction [[Dinoprostone co-treated with Serotonin] results in increased import of Calcium]] (PMID 18234883)
- 2-aminoethoxydiphenyl borate inhibits the reaction [[adenophostin A results in increased activity of ITPR2 protein] which results in increased transport of Calcium] (PMID 15201137)
- [adenophostin A results in increased activity of ITPR2 protein] which results in increased transport of Calcium (PMID 15201137)
- xestospongin C inhibits the reaction [[adenophostin A results in increased activity of ITPR2 protein] which results in increased transport of Calcium] (PMID 15201137)
- JAK2 protein promotes the reaction [LEP protein results in increased transport of Calcium] (PMID 20107083)
- W 7 inhibits the reaction [Calcium results in increased activity of KCNE1 protein] (PMID 1655403)
- Dantrolene inhibits the reaction [KCNJ11 protein mutant form results in increased abundance of Calcium] (PMID 17189350)
- KCNJ11 protein affects the abundance of Calcium (PMID 17189350)
- KCNJ11 protein affects the reaction [[Manganese co-treated with Dobutamine] results in increased abundance of Calcium] (PMID 17189350)
- W 7 inhibits the reaction [KCNJ11 protein mutant form results in increased abundance of Calcium] (PMID 17189350)
- Calcium promotes the reaction [Corticosterone results in decreased expression of KDR protein] (PMID 21647420)
- 2-aminoethyl diphenylborinate inhibits the reaction [[KISS1 protein results in increased activity of KISS1R protein] which results in increased abundance of Calcium] (PMID 18948403)
- Flufenamic Acid inhibits the reaction [[KISS1 protein results in increased activity of KISS1R protein] which results in increased abundance of Calcium] (PMID 18948403)
- [KISS1 protein results in increased activity of KISS1R protein] which results in increased abundance of Calcium (PMID 18948403)
- Tetrodotoxin inhibits the reaction [[KISS1 protein results in increased activity of KISS1R protein] which results in increased abundance of Calcium] (PMID 18948403)
- Tetrodotoxin promotes the reaction [2-aminoethyl diphenylborinate inhibits the reaction [[KISS1 protein results in increased activity of KISS1R protein] which results in increased abundance of Calcium]] (PMID 18948403)
- KL protein affects the abundance of Calcium (PMID 11796525)
- B 4162 inhibits the reaction [pyranoprofen inhibits the reaction [KNG1 protein affects the transport of and affects the localization of Calcium]] (PMID 16473424)
- KNG1 protein affects the transport of and affects the localization of Calcium (PMID 16473424)
- KNG1 protein modified form results in increased abundance of Calcium (PMID 12582005, 7961812)
- pyranoprofen inhibits the reaction [KNG1 protein affects the transport of and affects the localization of Calcium] (PMID 16473424)
- 12-Hydroxy-5,8,10,14-eicosatetraenoic Acid inhibits the reaction [Calcium results in increased expression of KRT1 mRNA] (PMID 12069687)
- 15-hydroxy-5,8,11,13-eicosatetraenoic acid inhibits the reaction [Calcium results in increased expression of KRT1 mRNA] (PMID 12069687)
- 8-hydroxyeicosatetraenoic acid promotes the reaction [Calcium results in increased expression of KRT1 mRNA] (PMID 12069687)
- Masoprocol inhibits the reaction [Calcium results in increased expression of KRT1 mRNA] (PMID 12069687)
- morin inhibits the reaction [Calcium results in increased expression of KRT1 mRNA] (PMID 12069687)
- Quercetin inhibits the reaction [Calcium results in increased expression of KRT1 mRNA] (PMID 12069687)
- 1-(2-(3-(4-methoxyphenyl)propoxy)-4-methoxyphenylethyl)-1H-imidazole inhibits the reaction [LEP protein results in increased transport of Calcium] (PMID 20107083)
- 1-(6-((3-methoxyestra-1,3,5(10)-trien-17-yl)amino)hexyl)-1H-pyrrole-2,5-dione inhibits the reaction [LEP protein results in increased transport of Calcium] (PMID 20107083)
- 2-aminoethoxydiphenyl borate inhibits the reaction [LEP protein results in increased transport of Calcium] (PMID 20107083)
- acetovanillone inhibits the reaction [LEP protein affects the abundance of Calcium] (PMID 16380530)
- alpha-cyano-(3,4-dihydroxy)-N-benzylcinnamide inhibits the reaction [LEP protein results in increased transport of Calcium] (PMID 20107083)
- BQ 788 inhibits the reaction [LEP protein affects the abundance of Calcium] (PMID 16380530)
- Calcium promotes the reaction [LEP protein results in increased transport of Calcium] (PMID 20107083)
- cyclo(Trp-Asp-Pro-Val-Leu) inhibits the reaction [LEP protein affects the abundance of Calcium] (PMID 16380530)
- edelfosine inhibits the reaction [LEP protein results in increased transport of Calcium] (PMID 20107083)
- Flufenamic Acid inhibits the reaction [LEP protein results in increased transport of Calcium] (PMID 20107083)
- Lanthanum promotes the reaction [LEP protein results in increased transport of Calcium] (PMID 20107083)
- LEP protein affects the abundance of Calcium (PMID 16380530)
- LEP protein promotes the reaction [TRPC1 protein results in increased transport of Calcium] (PMID 20107083)
- LEP protein promotes the reaction [TRPC4 protein results in increased transport of Calcium] (PMID 20107083)
- LEP protein promotes the reaction [TRPC5 protein results in increased transport of Calcium] (PMID 20107083)
- LEP protein results in decreased abundance of Calcium (PMID 14657008)
- LEP protein results in increased transport of Calcium (PMID 20107083)
- Wortmannin inhibits the reaction [LEP protein results in increased transport of Calcium] (PMID 20107083)
- Calcium affects the reaction [Ptychodiscus brevis T2 toxin affects the phosphorylation of MAPK1 protein] (PMID 15086530)
- Calcium deficiency inhibits the reaction [Tetrachlorodibenzodioxin results in increased phosphorylation of and results in increased activity of MAPK1 protein] (PMID 19782052)
- Calcium affects the reaction [Ptychodiscus brevis T2 toxin affects the phosphorylation of MAPK3 protein] (PMID 15086530)
- Calcium deficiency inhibits the reaction [Tetrachlorodibenzodioxin results in increased phosphorylation of and results in increased activity of MAPK3 protein] (PMID 19782052)
- MCU protein affects the localization of Calcium (PMID 22829870)
- epigallocatechin gallate inhibits the reaction [MYBPC3 gene mutant form results in increased susceptibility to Calcium] (PMID 27994558)
- MYBPC3 gene mutant form results in increased susceptibility to Calcium (PMID 27994558)
- NAIP protein results in decreased susceptibility to Calcium (PMID 12445469)
- NCF1 protein affects the abundance of Calcium (PMID 16280459)
- [NEDD4L gene mutant form results in increased susceptibility to Sodium, Dietary] which results in increased abundance of Calcium (PMID 23348737)
- Thiazides inhibits the reaction [[NEDD4L gene mutant form results in increased susceptibility to Sodium, Dietary] which results in increased abundance of Calcium] (PMID 23348737)
- NF1 protein results in decreased transport of Calcium (PMID 21949590)
- 4-methyl-4'-(3,5-bis(trifluoromethyl)-1H-pyrazol-1-yl)-1,2,3-thiadiazole-5-carboxanilide inhibits the reaction [[Muscarine co-treated with Calcium] affects the localization of NFATC2 protein] (PMID 24990931)
- 4-methyl-4'-(3,5-bis(trifluoromethyl)-1H-pyrazol-1-yl)-1,2,3-thiadiazole-5-carboxanilide inhibits the reaction [[Thapsigargin co-treated with Calcium] affects the localization of NFATC2 protein] (PMID 24990931)
- [Muscarine co-treated with Calcium] affects the localization of NFATC2 protein (PMID 24990931)
- [Thapsigargin co-treated with Calcium] affects the localization of NFATC2 protein (PMID 24990931)
- NFE2L2 gene mutant form results in increased abundance of Calcium (PMID 29618784)
- [[USP2 gene mutant form results in increased expression of NHERF4 protein] which results in increased activity of TRPV6 protein] which results in increased uptake of Calcium (PMID 26756164)
- NOS3 protein affects the susceptibility to Calcium (PMID 17403420)
- 1-(3-((4-(2-fluorophenyl)piperazin-1-yl)methyl)-4-methoxyphenyl)-2,3,4,9-tetrahydro-1H-pyrido(3,4-b)indole-3-carboxylic acid inhibits the reaction [NOX1 protein promotes the reaction [glycylphenylalanine 2-naphthylamide results in increased export of Calcium]] (PMID 24912985)
- NOX1 protein promotes the reaction [glycylphenylalanine 2-naphthylamide results in increased export of Calcium] (PMID 24912985)
- pyridoxal phosphate-6-azophenyl-2',4'-disulfonic acid inhibits the reaction [NOX1 protein promotes the reaction [glycylphenylalanine 2-naphthylamide results in increased export of Calcium]] (PMID 24912985)
- Calcium affects the reaction [alpha-latrotoxin binds to NRXN1 protein] (PMID 9430716)
- Calcium affects the reaction [black widow spider venom binds to NRXN1 protein] (PMID 9430716)
- [Tetradecanoylphorbol Acetate co-treated with Calcium] inhibits the reaction [Zinc promotes the reaction [OPRM1 protein binds to PRKCG protein]] (PMID 18652891)
- [ethyl vanillin binds to and results in increased activity of OR5D18 protein] which results in increased transport of Calcium (PMID 15716417)
- [Eugenol binds to and results in increased activity of OR5D18 protein] which results in increased transport of Calcium (PMID 15716417)
- [Eugenol binds to OR5D18 protein] which results in increased transport of Calcium (PMID 14685265)
- [isomethyleugenol binds to and results in decreased activity of OR5D18 protein] which results in decreased transport of Calcium (PMID 15716417)
- isomethyleugenol inhibits the reaction [[Eugenol binds to OR5D18 protein] which results in increased transport of Calcium] (PMID 14685265)
- ORAI1 protein results in increased uptake of Calcium (PMID 24990931)
- P2RY2 protein affects the susceptibility to Calcium (PMID 18343036)
- PARG protein promotes the reaction [Hydrogen Peroxide results in increased uptake of Calcium] (PMID 20878536)
- PARP1 protein promotes the reaction [Hydrogen Peroxide results in increased uptake of Calcium] (PMID 20878536)
- 1,2-bis(2-aminophenoxy)ethane N,N,N',N'-tetraacetic acid acetoxymethyl ester affects the reaction [PDK1 protein affects the abundance of Calcium] (PMID 28887310)
- Adenosine Triphosphate promotes the reaction [PDK1 protein affects the abundance of Calcium] (PMID 28887310)
- PDK1 protein affects the abundance of Calcium (PMID 28887310)
- PDK1 protein affects the reaction [Thapsigargin affects the abundance of Calcium] (PMID 28887310)
- [PDK1 protein affects the susceptibility to Adenosine Triphosphate] which affects the abundance of Calcium (PMID 28887310)
- tubacin affects the reaction [PDK1 protein affects the abundance of Calcium] (PMID 28887310)
